Pathway: protein lipoylation via endogenous pathway
Organism: Drosophila sechellia (Fruit fly)

Class: Protein modification

Sub-pathway: protein N(6)-(lipoyl)lysine from octanoyl-[acyl-carrier-protein]
Step 2 of 2: Lipoyl synthase, mitochondrial, gene Las, UniProt B4IAA7, EC 2.8.1.8
  [[Fe-S] cluster scaffold protein carrying a second [4Fe-4S](2+) cluster] + N(6)-octanoyl-L-lysyl-[protein] + 2 oxidized [2Fe-2S]-[ferredoxin] + 2 S-adenosyl-L-methionine + 4 H(+) = [[Fe-S] cluster scaffold protein] + N(6)-[(R)-dihydrolipoyl]-L-lysyl-[protein] + 4 Fe(3+) + 2 hydrogen sulfide + 2 5'-deoxyadenosine + 2 L-methionine + 2 reduced [2Fe-2S]-[ferredoxin] [RHEA:16585]
  Cofactors: [4Fe-4S] cluster
  Location: Mitochondrion
  Function: Catalyzes the radical-mediated insertion of two sulfur atoms into the C-6 and C-8 positions of the octanoyl moiety bound to the lipoyl domains of lipoate-dependent enzymes, thereby converting the octanoylated domains into lipoylated derivatives.
  Evidence for the pathway: by sequence model
